Olfr740 (MGI:MGI:3030574)
Organism: Mus musculus
Type: Gene Ontology causal activity model

Annotated activities:
- Or11g7 acts causally upstream of or within G protein-coupled receptor signaling pathway [PMID 14611657]
- Or11g7 acts causally upstream of or within sensory perception of smell [PMID 14611657]
- Or11g7 has olfactory receptor activity [PMID 14611657]
Other statements:
- Or11g7 (located in membrane) [PMID 14611657]